Organism: Homo sapiens
Source: DIANA-TarBase

Experimentally supported targets (176):
ADAM9, AFF4, AHR, AQR, ARID2, ARID4B, ARL4A, ARNT, ATF7, ATPAF1, BBS10, BBX, BECN1, BICD2, BLCAP, BROX, BRWD3, BTN3A1, C21orf91, C2CD2, CALM2, CAP1, CCND1, CCNG2, CCSAP,
CDK6, CDKN1A, CDV3, CLASP1, CMPK1, CNOT6, COX10, COXFA4, CROT, CSNK1A1, CYBRD1, DAZAP2, DCPS, DDHD1, DEDD, DENND6A, DGKH, DIAPH1, DICER1, DNAJC27, DST, DUSP2, E2F3, ELAVL1, ETNK1,
FAM169A, FAM50B, FASTKD4, FBXO5, GMNN, GPCPD1, GTPBP10, HADHB, HELB, HIVEP1, HMGA2, IER5, IFNAR2, INTS14, IPO7, IRF1, IRF4, IRF8, IRF9, JAG1, KCNN2, KDM2A, KDM5A, KIF13A, KIF5B,
KLHL15, KLHL28, LARP4, LATS2, LCOR, LDLR, LNPEP, LRRC8B, LTN1, MAPK1, MAPK6, MBNL3, METTL9, MKNK2, MKRN2, MMD, MOB1A, MOB1B, MORF4L1, MPZL1, MRPL42, MTF1, MYCN, NCOA2, NDUFA7,
NDUFAF3, NMD3, NR2C2, NSUN4, NUFIP2, NUP88, OSBPL8, PCNX4, PDIK1L, PIP4K2A, POGK, POLR1B, PPP2R2A, PPP6C, PSME4, PTAR1, PTP4A1, QSER1, RAB11FIP1, RAB12, RAB22A, RAB3GAP2, RAB5C, RAB5IF, RFK,
RICTOR, RIF1, RMND5A, RNF10, RNF213, RNF31, RNH1, RUFY2, SACS, SAE1, SCAF8, SEC23A, SFMBT1, SH3BP4, SIRT1, SLC25A3, SLC25A30, SMIM13, SNX5, SNX9, SQSTM1, SRRM2, STK4, SUZ12, TASOR2,
TBC1D20, TCEANC2, TET2, TGIF1, TMEM68, TNRC6A, TRIB1, TTLL11, TWF1, UHMK1, USP6NL, VHL, VPS26A, WDR1, WDR37, ZBTB26, ZBTB7A, ZC3H12C, ZFTA, ZFYVE26, ZMAT3, ZNF148, ZNF606, ZNF800, ZNFX1,
ZNRF3

microRNA: hsa-miR-302c-3p
